BMP15
Organism: Homo sapiens
Identifier: O95972
Protein name: Bone morphogenetic protein 15

Regulation collected from pathway and interaction resources:
1. BMPR1B (Bone morphogenetic protein receptor type-1B) acts on BMP15 [HPRD, PhosphoPoint; PMID 12419820]
2. Signalling regulators without a cited paper, each inhibits BMP15: BMP3, CHRD, GREM1, GREM2, LEFTY1, LEFTY2, NBL1, NOG [CellChatDB-cofactors]
3. Binding partners, no direction known: GDF9 [HINT, HPRD; PMID 12446716, 14970198]

Intercellular roles and location: extracellular, intracellular, ligand, secreted
SignaLink pathways: TGF